Participants:
- (2E,19Z,22Z,25Z,28Z)-tetratriacontapentaenoyl-CoA [(2E,19Z,22Z,25Z,28Z)-tetratriacontapentaenoyl-CoA(4−)]: CHEBI:76436; formula C55H88N7O17P3S, charge -4; SMILES CCCCC/C=C\C/C=C\C/C=C\C/C=C\CCCCCCCCCCCCCCC/C=C/C(=O)SCCNC(=O)CCNC(=O)[C@H](O)C(C)(C)COP(=O)([O-])OP(=O)([O-])OC[C@H]1O[C@@H](n2cnc3c(N)ncnc32)[C@H](O)[C@@H]1OP(=O)([O-])[O-]
- NADPH [NADPH(4−)]: CHEBI:57783; formula C21H26N7O17P3, charge -4; SMILES NC(=O)C1=CN([C@@H]2O[C@H](COP(=O)([O-])OP(=O)([O-])OC[C@H]3O[C@@H](n4cnc5c(N)ncnc54)[C@H](OP(=O)([O-])[O-])[C@@H]3O)[C@@H](O)[C@H]2O)C=CC1
- H(+) [hydron]: CHEBI:15378; formula H, charge 1; SMILES [H+]
- (19Z,22Z,25Z,28Z)-tetratriacontatetraenoyl-CoA [(19Z,22Z,25Z,28Z)-tetratriacontatetraenoyl-CoA(4−)]: CHEBI:74291; formula C55H90N7O17P3S, charge -4; SMILES CCCCC/C=C\C/C=C\C/C=C\C/C=C\CCCCCCCCCCCCCCCCCC(=O)SCCNC(=O)CCNC(=O)[C@H](O)C(C)(C)COP(=O)([O-])OP(=O)([O-])OC[C@H]1O[C@@H](n2cnc3c(N)ncnc32)[C@H](O)[C@@H]1OP(=O)([O-])[O-]
- NADP(+) [NADP(3−)]: CHEBI:58349; formula C21H25N7O17P3, charge -3; SMILES NC(=O)c1ccc[n+]([C@@H]2O[C@H](COP(=O)([O-])OP(=O)([O-])OC[C@H]3O[C@@H](n4cnc5c(N)ncnc54)[C@H](OP(=O)([O-])[O-])[C@@H]3O)[C@@H](O)[C@H]2O)c1
Reaction SMILES (left to right): CCCCC/C=C\C/C=C\C/C=C\C/C=C\CCCCCCCCCCCCCCC/C=C/C(=O)SCCNC(=O)CCNC(=O)[C@H](O)C(C)(C)COP(=O)([O-])OP(=O)([O-])OC[C@H]1O[C@@H](N2C=NC3=C2N=CN=C3N)[C@H](O)[C@@H]1OP(=O)([O-])[O-].NC(=O)C1=CN([C@@H]2O[C@H](COP(=O)([O-])OP(=O)([O-])OC[C@H]3O[C@@H](N4C=NC5=C4N=CN=C5N)[C@H](OP(=O)([O-])[O-])[C@@H]3O)[C@@H](O)[C@H]2O)C=CC1.[H+]>>CCCCC/C=C\C/C=C\C/C=C\C/C=C\CCCCCCCCCCCCCCCCCC(=O)SCCNC(=O)CCNC(=O)[C@H](O)C(C)(C)COP(=O)([O-])OP(=O)([O-])OC[C@H]1O[C@@H](N2C=NC3=C2N=CN=C3N)[C@H](O)[C@@H]1OP(=O)([O-])[O-].NC(=O)C1=CC=C[N+]([C@@H]2O[C@H](COP(=O)([O-])OP(=O)([O-])OC[C@H]3O[C@@H](N4C=NC5=C4N=CN=C5N)[C@H](OP(=O)([O-])[O-])[C@@H]3O)[C@@H](O)[C@H]2O)=C1
Status: approved, chemically balanced.

Literature: PMID:12482854

These participants make up RHEA:39403: (2E,19Z,22Z,25Z,28Z)-tetratriacontapentaenoyl-CoA + NADPH + H(+) = (19Z,22Z,25Z,28Z)-tetratriacontatetraenoyl-CoA + NADP(+)
Gene Ontology function: GO:0019166 trans-2-enoyl-CoA reductase (NADPH) activity
Specific form of: a very-long-chain 2,3-saturated fatty acyl-CoA + NADP(+) = a very-long-chain (2E)-enoyl-CoA + NADPH + H(+) (RHEA:14473)
